JAGN1: pathway-derived functional interactions
Reactome functional interaction network. Organism: Homo sapiens.

- JAGN1 is acted on by [expression control] EGR1.